Reaction: 3 NADP(+) + Chlorophyll a = Geranylgeranyl-Chlorophyllide a + 3 NADPH
Not balanced or not checked.
Compounds:
- NADP(+) (MNXM5; chebi:58349), C21H25N7O17P3, charge -3, SMILES NC(=O)C1=CC=C[N+]([C@@H]2O[C@H](COP(=O)([O-])OP(=O)([O-])OC[C@H]3O[C@@H](N4C=NC5=C4N=CN=C5N)[C@H](OP(=O)([O-])[O-])[C@@H]3O)[C@@H](O)[C@H]2O)=C1
- Chlorophyll a (MNXM736583; biggM:cholphya)
- Geranylgeranyl-Chlorophyllide a (MNXM738042; biggM:ggchlda)
- NADPH (MNXM738702; chebi:57783), C21H26N7O17P3, charge -4, SMILES NC(=O)C1=CN([C@@H]2O[C@H](COP(=O)([O-])OP(=O)([O-])OC[C@H]3O[C@@H](N4C=NC5=C4N=CN=C5N)[C@H](OP(=O)([O-])[O-])[C@@H]3O)[C@@H](O)[C@H]2O)C=CC1

The same reaction in each source database:
- BiGG: Chlorophyll a + 3 Nicotinamide adenine dinucleotide phosphate = 3 H+ + Geranylgeranyl-Chlorophyllide a + 3 Nicotinamide adenine dinucleotide phosphate - reduced

Names: Geranylgeranyl-chlorophyllide a reductase; geranylgeranyl diphosphate reductase
EC numbers: 1.3.1.83 (geranylgeranyl diphosphate reductase)
Source identifiers: BiGG GGCHLDAR
MetaNetX MNXR145000
